Gene expression profiling of normal thyroid tissue from patients with thyroid carcinoma
Gene expression profiling of normal thyroid tissue from patients with thyroid carcinoma. Roberto Ria, et al. Oncotarget. 2016 May 17;7(20):29677-29688. PMC5045425, F4

A. General analysis was based on protein-protein interaction and pathway databases with the nucleocytoplasmic transport-related genes (1.29-fold; P,0.05). GeneMANIA retrieved known and predicted interactions between these genes and added extra genes (grey circles) that are strongly connected to query genes (dark circles). B. Functional gene network in normal tissue of patients with thyroid cancer. Correlation of the three genes, namely HIF1A, TUFT1, BHLHB2, involved in angiogenesis and response to hypoxya with other disregulated genes, particularly JUND.

Candidate Homo sapiens genes, from OCR of the figure and alias matching: KLK4, ACCS, HLA-G, TFRC, JUND, BMP3, HBEGF, PTGS2, CCNL1, TEF, TSPAN1, ARNT, FOS
